Organism: Stenotrophomonas maltophilia (strain K279a)

Sub-pathway: (S)-tetrahydrodipicolinate from L-aspartate
Step 3 of 4: 4-hydroxy-tetrahydrodipicolinate synthase, gene dapA (Smlt1773), UniProt B2FL61, EC 4.3.3.7
  L-aspartate 4-semialdehyde + pyruvate = (2S,4S)-4-hydroxy-2,3,4,5-tetrahydrodipicolinate + H2O + H(+) [RHEA:34171]
  Location: Cytoplasm
  Evidence for the pathway: by sequence model
Step 4 of 4: 4-hydroxy-tetrahydrodipicolinate reductase, gene dapB (Smlt2217), UniProt B2FQ70, EC 1.17.1.8
  (S)-2,3,4,5-tetrahydrodipicolinate + NAD(+) + H2O = (2S,4S)-4-hydroxy-2,3,4,5-tetrahydrodipicolinate + NADH + H(+) [RHEA:35323]
  (S)-2,3,4,5-tetrahydrodipicolinate + NADP(+) + H2O = (2S,4S)-4-hydroxy-2,3,4,5-tetrahydrodipicolinate + NADPH + H(+) [RHEA:35331]
  Location: Cytoplasm
  Evidence for the pathway: by sequence model

Sub-pathway: LL-2,6-diaminopimelate from (S)-tetrahydrodipicolinate (succinylase route)
Step 3 of 3: Succinyl-diaminopimelate desuccinylase, gene dapE (Smlt1518), UniProt B2FIC0, EC 3.5.1.18
  N-succinyl-(2S,6S)-2,6-diaminopimelate + H2O = (2S,6S)-2,6-diaminopimelate + succinate [RHEA:22608]
  Cofactors: Zn(2+), Co(2+)
  Evidence for the pathway: by sequence model

Pathway: L-lysine biosynthesis via DAP pathway (amino-acid biosynthesis) in Stenotrophomonas maltophilia (strain K279a).
